RNASEH2A
Organism: Homo sapiens

Complexes listed under this subunit:
- ribonuclease H2 complex: RNASEH2A x2, RNASEH2B x2, RNASEH2C x2 [Compleat, ComplexPortal, KEGG-MEDICUS, PDB, hu.MAP, hu.MAP2, hu.MAP3; PMID 21177858, 14755292; PDB:3p56, PDB:3puf]